Cystatin-S (gene CST4, UniProt P01036, HMDBP13957); also called Cystatin-4, Cystatin-SA-III, Salivary acidic protein 1

Organism: Homo sapiens
Specific function: This protein strongly inhibits papain and ficin, partially inhibits stem bromelain and bovine cathepsin C, but does not inhibit porcine cathepsin B or clostripain. Papain is inhibited non-competitively.
Domains: Cystatin (PF00031)

Associated metabolites
Bromelain

Pathways
Salivary secretion (map04970)

Gene Ontology
Biological process: negative regulation of proteolysis; retina homeostasis; detection of chemical stimulus involved in sensory perception of bitter taste
Cellular component: extracellular vesicular exosome; extracellular space
Molecular function: cysteine-type endopeptidase inhibitor activity

References
PMID 15489334, PMID 11780052, PMID 16959974, PMID 25946035, PMID 1898352, PMID 1334620, PMID 3496880, PMID 1778989, PMID 1741693, PMID 6501254, PMID 6394600, PMID 1898055, PMID 20189825